L-serine biosynthesis in Desulfotalea psychrophila (strain LSv54 / DSM 12343)

Class: Amino-acid biosynthesis

Sub-pathway: L-serine from 3-phospho-D-glycerate
Step 2 of 3: Phosphoserine aminotransferase, gene serC (DP1933), UniProt Q6ALW3, EC 2.6.1.52
  O-phospho-L-serine + 2-oxoglutarate = 3-phosphooxypyruvate + L-glutamate [RHEA:14329]
  4-(phosphooxy)-L-threonine + 2-oxoglutarate = (R)-3-hydroxy-2-oxo-4-phosphooxybutanoate + L-glutamate [RHEA:16573]
  Cofactors: pyridoxal 5'-phosphate
  Location: Cytoplasm
  Function: Catalyzes the reversible conversion of 3-phosphohydroxypyruvate to phosphoserine and of 3-hydroxy-2-oxo-4-phosphonooxybutanoate to phosphohydroxythreonine.
  Evidence for the pathway: by sequence model
